Reaction: 2 H(+) (MNXM1) + 2 ADP (MNXM40333) + glutathione (MNXM490899) + 2 phosphate (MNXM9) = glycine (MNXM29) + 2 ATP (MNXM3) + cysteine (MNXM738067) + L-glutamate (MNXM741173)
Mass and charge balanced.

The same reaction in each source database:
- ModelSEED: 2 ATP + L-Glutamate + Glycine + Cysteine = 2 ADP + 2 Phosphate + GSH + 2 H+

Names: Lumped Glutathione Synthesis; JM_Cre_390; glutamate--cysteine ligase; glutathione synthase
EC numbers: 6.3.2.2 (glutamate--cysteine ligase); 6.3.2.3 (glutathione synthase)
Source identifiers: ModelSEED rxn34002
MetaNetX MNXR180492
